Organism: Mycobacterium tuberculosis H37Rv
Source: Abasy Atlas

Repressed targets (1):
- Rv2016, hypothetical protein: weak evidence

Regulon: Rv2017 regulon
Regulator gene: transcriptional regulator
